MNXR116429: reaction in the MetaNetX namespace

Reaction: GDP (MNXM1103285) + myxol-2' fucoside (MNXM168369) + H(+) (MNXM1) = GDP-beta-L-fucose (MNXM1364176) + myxol (MNXM736627)
Mass and charge balanced.
Compounds:
- GDP (MNXM1103285; chebi:58189), C10H12N5O11P2, charge -3, SMILES NC1=NC2=C(N=CN2[C@@H]2O[C@H](COP(=O)([O-])OP(=O)([O-])[O-])[C@@H](O)[C@H]2O)C(=O)N1
- myxol-2' fucoside (MNXM168369; metacycM:CPD-11450), C46H66O7, charge 0, SMILES CC1=C(/C=C/C(C)=C/C=C/C(C)=C/C=C/C=C(C)/C=C/C=C(C)/C=C/C=C(C)/C=C/C(O[C@@H]2O[C@@H](C)[C@@H](O)[C@@H](O)[C@@H]2O)C(C)(C)O)C(C)(C)CC(O)C1
- H(+) (MNXM1; mnx:PROTON), H, charge 1, SMILES [H+]
- GDP-beta-L-fucose (MNXM1364176; chebi:57273), C16H23N5O15P2, charge -2, SMILES C[C@@H]1O[C@H](OP(=O)([O-])OP(=O)([O-])OC[C@H]2O[C@@H](N3C=NC4=C3N=C(N)NC4=O)[C@H](O)[C@@H]2O)[C@@H](O)[C@H](O)[C@@H]1O
- myxol (MNXM736627; metacycM:CPD-11449), C40H56O3, charge 0, SMILES CC1=C(/C=C/C(C)=C/C=C/C(C)=C/C=C/C=C(C)/C=C/C=C(C)/C=C/C=C(C)/C=C/C(O)C(C)(C)O)C(C)(C)C[C@H](O)C1
EC numbers: 2.4.1

The same reaction in each source database:
- MetaCyc RXN-10647: GDP-beta-L-fucose + myxol => myxol-2' fucoside + GDP + H+
- ModelSEED rxn47537: Myxol + GDP-beta-L-fucose = GDP + myxol-2' fucoside
